Reprogramming lipid metabolism as potential strategy for hematological malignancy therapy
Reprogramming lipid metabolism as potential strategy for hematological malignancy therapy. Leqiang Zhang, et al. Front Oncol. 2022;12:987499. PMC9465383, F1

FA And Cholesterol Metabolism in Hematological Malignancies. The de novo synthesis of FA is regulated by the PI3K/Akt signaling pathway. De novo FA synthesis mainly depends on two key rate-limiting enzymes, ACC carboxylates acetyl-CoA to malonyl-CoA, and FASN converts acetyl-CoA and malonyl-CoA Conversion of acyl-CoA to long-chain FA. ACC and FASN are regulated by mTOR, which is a downstream target of the PI3K/Akt signaling pathway. Overexpressed FASN can prompt p70-S6 kinase to phosphorylate USP11 and the phosphorylated USP11 mediates eIF4B deubiquitination to increase its stability. eIF4B mediates the expression of anti-apoptotic and cell survival proteins, ultimately driving the development of lymphoma. In addition, PARK2 can also be phosphorylated by mTORC1 to lose its ubiquitination activity, thereby blocking the ubiquitination and degradation of eIF4B protein. The E3 ubiquitin ligase COP1 binds to ACC1 through Trib1 and causes ACC1 ubiquitination and degradation to inhibit FA synthesis. Cells uptake exogenous FAs mainly through CD36, FATP, FABP and SCL27. Endogenous FAs and exogenous FAs enter the mitochondria through the transmembrane mechanism, and generate a large amount of ATP through FA β-oxidation, the TCA cycle and the electron transport chains. Moreover, MIEF2, a key regulator of mitochondrial fission, can stimulate the production of mitochondrial ROS and activate the AKT/mTOR signaling pathway to further enhance FA synthesis. Cholesterol homeostasis is mainly regulated by SREBPs and LXRs. In conditions of low cholesterol levels, SCAP-SREBP2 can be smoothly transferred from the ER to the Golgi apparatus to activate the de novo synthesis pathway of cholesterol. In conditions of high cholesterol levels, INSIG, SCAP and SREBP2 form a stable trimolecular complex to block the export and activation of SREBP2, and finally inhibiting the de novo cholesterol synthetic route. Moreover, by activating LXR-RXR to express ABCA1 and ABCG1, excessive cholesterol is transported to the liver and excreted in the form of bile acids. Furthermore, excessive cholesterol is rapidly esterified and exported under the action of ACAT and SR-BI to form vacuoles containing cholesterol ester derivatives. I, II, III and IV represent complex I, complex II, complex III and complex IV in the electron transport chains, respectively.

Candidate Homo sapiens genes, from OCR of the figure and alias matching: CD36, USP11, FASN, MTOR, TRIB1, SCAP, LDLR
